Tubb4a (MGI:MGI:107848)
Organism: Mus musculus
Type: Gene Ontology causal activity model

Other statements:
- Tubb4a (located in cell projection (part of oligodendrocyte)) [PMID 16421295]
- Tubb4a (located in cilium (part of left lung epithelium)) [PMID 11724907]
- Tubb4a (located in cilium (part of nasal cavity respiratory epithelium)) [PMID 23284756]
- Tubb4a (located in cilium (part of tracheal epithelial cell)) [PMID 14625387]
- Tubb4a (located in cytoplasm (part of pulmonary alveolar epithelial cell)) [PMID 16574095]
- Tubb4a (located in internode region of axon (part of medulla oblongata; part of oligodendrocyte)) [PMID 16421295]
- Tubb4a (located in internode region of axon (part of oligodendrocyte; part of cerebellum)) [PMID 16421295]
- Tubb4a (located in internode region of axon (part of spinal cord; part of oligodendrocyte)) [PMID 16421295]
- Tubb4a (located in myelin sheath (part of oligodendrocyte; part of cerebellum)) [PMID 16421295]
- Tubb4a (located in myelin sheath (part of oligodendrocyte; part of medulla oblongata)) [PMID 16421295]
- Tubb4a (located in myelin sheath (part of oligodendrocyte; part of spinal cord)) [PMID 16421295]
- Tubb4a (located in neuronal cell body (part of oligodendrocyte)) [PMID 16421295]